Protein: Ncam1 (neural cell adhesion molecule 1)
Species: Mus musculus
Database: PhosphoSitePlus regulatory sites
Protein type: Cell adhesion; Membrane protein, GPI anchor; Membrane protein, integral; Motility/polarity/chemotaxis
UniProt: P13595

Modified sites with a known effect (2):
- Y734 phosphorylation: VVMDITCyFLNKCGL | process: cell growth, altered | PMID 20605779
- S1113 phosphorylation: TQTKENEsKA_____ | function: activity, induced | note: Phosphorylated peptide (but not unphosphorylated form) causes a larger number of transmission failures and acts as a dominant negative to the protein (similar to the null).  This region of NCAM1 appears to signal through the MLCK-MLC pathway (induces MLC phosphorylation) in a putative myosin II-mediated process. | PMID 15953420
